tiadenol
Rattus norvegicus, Comparative Toxicogenomics Database, MeSH C004568

Tiadenol results in increased expression of protein:
- Cat (PMID 6845354)
